Arabinose/Exchange in an organism that the file does not name
Subsystem of OptFlux repository model iBif452, a genome-scale metabolic model of an organism that the file does not name. It holds 1 reaction.

Boundary reactions, boundary, closed by default: L-Arabinose_C5H10O5.